Organism: Homo sapiens

Regulation collected from pathway and interaction resources:
- AR (Androgen receptor) regulates transcription of [this gene product] [HTRIdb; PMID 20610535]

Intercellular roles and location: ecm, extracellular, intracellular, ligand, secreted

Target: COL19A1
Identifier: Q14993
Protein name: Collagen alpha-1(XIX) chain